SBML model, repository arakkkkk/testrepo: Sivakumar2011 - Notch Signaling Pathway (part 1 of 5)

Organism: Mammalia
Publication: PMID 21978399
Annotated as: GO:0007219

Sivakumar2011 - Notch Signaling Pathway
Notch is a transmembrane receptor that mediates local cell-cell communication and coordinates a signaling cascade. It plays a key role in modulating cell fate decisions throughout the development of invertebrate and vertebrate species and the misregulation leads to a number of human diseases.
References:
Notch signaling: from the outside in.
Notch signaling in hematopoiesis and early lymphocyte development.
An overview of the Notch signalling pathway.
Notch and cancer: best to avoid the ups and downs.
Notch signaling: control of cell communication and cell fate.
This model is described in the article:
A systems biology approach to model neural stem cell regulation by notch, shh, wnt, and EGF signaling pathways.
Sivakumar KC, Dhanesh SB, Shobana S, James J, Mundayoor S.
Omics: a Journal of Integrative Biology. 2011; 15(10):729-737
Abstract:
The Notch, Sonic Hedgehog (Shh), Wnt, and EGF pathways have long been known to influence cell fate specification in the developing nervous system. Here we attempted to evaluate the contemporary knowledge about neural stem cell differentiation promoted by various drug-based regulations through a systems biology approach. Our model showed the phenomenon of DAPT-mediated antagonism of Enhancer of split [E(spl)] genes and enhancement of Shh target genes by a SAG agonist that were effectively demonstrated computationally and were consistent with experimental studies. However, in the case of model simulation of Wnt and EGF pathways, the model network did not supply any concurrent results with experimental data despite the fact that drugs were added at the appropriate positions. This paves insight into the potential of crosstalks between pathways considered in our study. Therefore, we manually developed a map of signaling crosstalk, which included the species connected by representatives from Notch, Shh, Wnt, and EGF pathways and highlighted the regulation of a single target gene, Hes-1, based on drug-induced simulations. These simulations provided results that matched with experimental studies. Therefore, these signaling crosstalk models complement as a tool toward the discovery of novel regulatory processes involved in neural stem cell maintenance, proliferation, and differentiation during mammalian central nervous system development. To our knowledge, this is the first report of a simple crosstalk map that highlights the differential regulation of neural stem cell differentiation and underscores the flow of positive and negative regulatory signals modulated by drugs.

Compartments: default (size 1); cytosol (size 1); nucleus (size 1); cis (size 1); medial (size 1); trans (size 1); TGN (size 1); Sec (size 1)

Species
- Fringe: symbol s2; protein; in default; initial 5; UniProt Q8NES3 LFNG. Long Name: Fringe Synonym: Lunatic Fringe,Manic Fringe,Radical Fringe Accession: P01107
- Delta: symbol s7; protein; in default; initial 5; UniProt O00548 DLL1. Long Name: Delta Synonym: Delta-like1,Delta-like3,Delta-like4,DeltaC,LAG-2 Accession: P01116
- NI_sub_c_sub_t: symbol s15; protein; in cytosol; initial 5; GO:0043234. Long Name: Notch intracellular tethered fragment Synonym: Synonym not specified Accession: P01119
- N_sub_tm: symbol s19; protein; in cytosol; initial 0; GO:0043234. Long Name: Notch transmembrane domain fragment Synonym: Synonym not specified Accession: P01114
- TACE: symbol s21; protein; in cytosol; initial 0.5; UniProt Q8TE56 ADAMTS17. Long Name: TACE Synonym: A disintegrin and metalloproteinase domain 17,ADAM17,Tumor necrosis factor alpha converting enzyme Accession: P01105
- a7_degraded: symbol s22; degraded; in default; initial 0; CHEBI:36080. Long Name: a7_degraded Synonym: Synonym not specified Accession: U02511
- Neuralized: symbol s23; protein; in default; initial 0.5; UniProt Q9BR09 NEURL2. Long Name: Neuralized Synonym: Neu Accession: P01117
- Numb: symbol s25; protein; in cytosol; initial 0.64; UniProt P49757 NUMB. Long Name: Numb Synonym: Synonym not specified Accession: P01118
- Mastermind: symbol s27; protein; in nucleus; initial 0.5; UniProt Q92585 MAML1. Long Name: Mastermind Synonym: MECT-1,Mastermind-like 1 (MAML1),Mastermind-like2 (MAML2),Mastermind-like3(MAML3),mucoepidermoid carcinoma-translocated 1 Accession: P01106
- Su(H): symbol s26; protein; in nucleus; initial 5; UniProt P28159 Su(H). Long Name: Suppressor of Hairless [Su(H)] Synonym: C-promoter binding factor 1,CBF1,IKJRB1,Immunoglobulin Kappa J region recombination signal-binding protein 1,LAG-1 Accession: P01101
- CoR: symbol s28; protein; in nucleus; initial 5. Long Name: Co-repressors Synonym: Synonym not specified Accession: P01112
- Complex_br_(Su(H)/CoR): symbol s32; complex; in nucleus; initial 0; GO:0043234. Long Name: Long Name: Suppressor of Hairless and Co-repressors Synonym: Synonym not specified Accession: U05412 Heterodimer Member Info: Su(H)#PROTEIN#Suppressor of Hairless [Su(H)]#P01101#C-promoter binding factor 1|CBF1|IKJRB1|Immunoglobulin Kappa J region recombination signal-binding protein 1|LAG-1#;CoR#PROTEIN#Co-repressors#P01112##
- CoA: symbol s29; protein; in nucleus; initial 0.5; CHEBI:36080. Long Name: Co-Activators Synonym: Synonym not specified Accession: P01100
- NI_sub_c_sub_s: symbol s24; protein; in nucleus; initial 0; GO:0043234. Long Name: Notch intracellular soluble fragment Synonym: Synonym not specified Accession: P01120
- Complex_br_(Mastermind/Su(H)/_br_CoA/NI_sub_c_sub_s): symbol s35; complex; in nucleus; initial 0; GO:0043234. Long Name: Long Name: Long name not specified Synonym: Synonym not specified Accession: U05413 Heterodimer Member Info: CoA#PROTEIN#Co-Activators#P01100##;Su(H)#PROTEIN#Suppressor of Hairless [Su(H)]#P01101#C-promoter binding factor 1|CBF1|IKJRB1|Immunoglobulin Kappa J region recombination signal-binding protein 1|LAG-1#;Mastermind#PROTEIN#Mastermind#P01106#MECT-1|Mastermind-like 1 (MAML1)|Mastermind-like2 (MAML2)|Mastermind-like3(MAML3)|mucoepidermoid carcinoma-translocated 1#;NIcs#PROTEIN#Notch intracellular soluble fragment#P01120##
- NI_sub_c_sub_s_ (ubiquitinated): symbol s37; protein; in nucleus; initial 0; GO:0043234. Long Name: Notch intracellular soluble fragment Synonym: Synonym not specified Accession: P01120
- Sel10: symbol s38; protein; in nucleus; initial 0.6; UniProt Q9UBV2 SEL1L. Long Name: Sel 10 Synonym: Synonym not specified Accession: P01102
- Ub: symbol s39; simple molecule; in nucleus; initial 0.5. Long Name: Ubiquitin Synonym: Synonym not specified Accession: S01796
- a46_degraded: symbol s40; degraded; in nucleus; initial 0; CHEBI:36080. Long Name: a46_degraded Synonym: Synonym not specified Accession: U02510
- Complex_br_(Delta/N_sub_ext): symbol s18; complex; in default; initial 0; GO:0043234. Long Name: Long Name: Delta and Notch extracellular fragment Synonym: Synonym not specified Accession: U05409 Heterodimer Member Info: Next#PROTEIN#Serrate and Notch extracellular fragment#P01103##;Delta#PROTEIN#Delta#P01116#Delta-like1|Delta-like3|Delta-like4|DeltaC|LAG-2#
- Notch (unknown): symbol s41; protein; in cytosol; initial 0; UniProt Q6IAD4. Long Name: Notch Synonym: GLP-1,LIN-12,Notch1,Notch2,Notch3,Notch4 Accession: P01099
- Notch_: symbol s1; protein; in cytosol; initial 5
- Serrate: symbol s48; protein; in default; initial 5; UniProt Q6SPF9. Long Name: Serrate Synonym: APX-1,F16B12.2,Jagged1,Jagged2 Accession: P01104
- Complex_br_(Serrate/Notch): symbol s53; complex; in cytosol; initial 0; GO:0043234. Long Name: Long Name: Serrate and Notch (fucosylated) Synonym: Synonym not specified Accession: U05410 Heterodimer Member Info: Notch#PROTEIN#Notch#P01099#GLP-1|LIN-12|Notch1|Notch2|Notch3|Notch4#;Serrate#PROTEIN#Serrate#P01104#APX-1|F16B12.2|Jagged1|Jagged2#
- Complex_br_(Serrate/N_sub_ext): symbol s60; complex; in default; initial 0; GO:0043234. Long Name: Long Name: Serrate and Notch extracellular fragment Synonym: Synonym not specified Accession: U05414 Heterodimer Member Info: Next#PROTEIN#Serrate and Notch extracellular fragment#P01103##;Serrate#PROTEIN#Serrate#P01104#APX-1|F16B12.2|Jagged1|Jagged2#
- NI_sub_c_sub_s__: symbol s63; protein; in cytosol; initial 0; GO:0043234. Long Name: Notch intracellular soluble fragment Synonym: Synonym not specified Accession: P01120
- a25_degraded: symbol s64; degraded; in cytosol; initial 0. Long Name: a25_degraded Synonym: Synonym not specified Accession: U02509
- LNXp80: symbol s65; protein; in cytosol; initial 0.33; UniProt O70263 Lnx1. Long Name: LNXp80 Synonym: Ligand of Numb-protein X 80 kDa Accession: P01111
- Complex_br_(Notch/Delta): symbol s67; complex; in cytosol; initial 0; GO:0043234. Long Name: Long Name: Delta and Notch (fucosylated) Synonym: Synonym not specified Accession: U05411 Heterodimer Member Info: Notch#PROTEIN#Notch#P01099#GLP-1|LIN-12|Notch1|Notch2|Notch3|Notch4#;Delta#PROTEIN#Delta#P01116#Delta-like1|Delta-like3|Delta-like4|DeltaC|LAG-2#
- E(spl)-Cgenes: symbol s75; gene; in nucleus; initial 0; UniProt Q5S414. Long Name: Enhancer of Split complex genes Synonym: Synonym not specified Accession: G01541
- s76: protein; in default; initial 5
- s77: protein; in default; initial 5
- dapt: symbol s81; drug; in default; initial 0
- gamasecretase: symbol s82; complex; in default; initial 0; UniProt Q9NZ42 PSENEN; UniProt Q96BI3 APH1A
- cis_OFUT1: symbol s1_cis_OFUT1; in cis; initial 1e-06
- cis_Fringe: symbol s1_cis_Fringe; in cis; initial 1e-06
- cis_UDP_Fuc: symbol s1_cis_UDP_Fuc; in cis; initial 1e-06
- cis_UDP: symbol s1_cis_UDP; in cis; initial 1e-06
- cis_UDP_GlcNAc: symbol s1_cis_UDP_GlcNAc; in cis; initial 1e-06
- cis_;Notch_:8/;Notch_:9/;Notch_:12: symbol s1_cis_sO0; in cis; initial 1e-06
- cis_;Notch_:8/Fa;Notch_:9/;Notch_:12: symbol s1_cis_sO3; in cis; initial 0
- cis_;Notch_:8/;Notch_:9/Fa;Notch_:12: symbol s1_cis_sO1; in cis; initial 0
- cis_;Notch_:8/Fa;Notch_:9/Fa;Notch_:12: symbol s1_cis_sO4; in cis; initial 0
- cis_;Notch_:8/;Notch_:9/GNb3Fa;Notch_:12: symbol s1_cis_sO2; in cis; initial 0
- cis_;Notch_:8/Fa;Notch_:9/GNb3Fa;Notch_:12: symbol s1_cis_sO5; in cis; initial 0
- cis_Fa;Notch_:8/;Notch_:9/;Notch_:12: symbol s1_cis_sO9; in cis; initial 0
- cis_Fa;Notch_:8/Fa;Notch_:9/;Notch_:12: symbol s1_cis_sO12; in cis; initial 0
- cis_Fa;Notch_:8/;Notch_:9/Fa;Notch_:12: symbol s1_cis_sO10; in cis; initial 0
- cis_Fa;Notch_:8/Fa;Notch_:9/Fa;Notch_:12: symbol s1_cis_sO13; in cis; initial 0
- cis_Fa;Notch_:8/;Notch_:9/GNb3Fa;Notch_:12: symbol s1_cis_sO11; in cis; initial 0
- cis_Fa;Notch_:8/Fa;Notch_:9/GNb3Fa;Notch_:12: symbol s1_cis_sO14; in cis; initial 0
- cis_GNb3Fa;Notch_:8/;Notch_:9/;Notch_:12: symbol s1_cis_sO18; in cis; initial 0
- cis_GNb3Fa;Notch_:8/Fa;Notch_:9/;Notch_:12: symbol s1_cis_sO21; in cis; initial 0
- cis_GNb3Fa;Notch_:8/;Notch_:9/Fa;Notch_:12: symbol s1_cis_sO19; in cis; initial 0
- cis_GNb3Fa;Notch_:8/Fa;Notch_:9/Fa;Notch_:12: symbol s1_cis_sO22; in cis; initial 0
- cis_GNb3Fa;Notch_:8/;Notch_:9/GNb3Fa;Notch_:12: symbol s1_cis_sO20; in cis; initial 0
- cis_GNb3Fa;Notch_:8/Fa;Notch_:9/GNb3Fa;Notch_:12: symbol s1_cis_sO23; in cis; initial 0
- cis_;Notch_:8/GNb3Fa;Notch_:9/;Notch_:12: symbol s1_cis_sO6; in cis; initial 0
- cis_;Notch_:8/GNb3Fa;Notch_:9/Fa;Notch_:12: symbol s1_cis_sO7; in cis; initial 0
- cis_;Notch_:8/GNb3Fa;Notch_:9/GNb3Fa;Notch_:12: symbol s1_cis_sO8; in cis; initial 0
- cis_Fa;Notch_:8/GNb3Fa;Notch_:9/;Notch_:12: symbol s1_cis_sO15; in cis; initial 0
- cis_Fa;Notch_:8/GNb3Fa;Notch_:9/Fa;Notch_:12: symbol s1_cis_sO16; in cis; initial 0
- cis_Fa;Notch_:8/GNb3Fa;Notch_:9/GNb3Fa;Notch_:12: symbol s1_cis_sO17; in cis; initial 0
- cis_GNb3Fa;Notch_:8/GNb3Fa;Notch_:9/;Notch_:12: symbol s1_cis_sO24; in cis; initial 0
- cis_GNb3Fa;Notch_:8/GNb3Fa;Notch_:9/Fa;Notch_:12: symbol s1_cis_sO25; in cis; initial 0
- medial_OFUT1: symbol s1_medial_OFUT1; in medial; initial 1e-06
- medial_Fringe: symbol s1_medial_Fringe; in medial; initial 1e-06
- medial_UDP_Fuc: symbol s1_medial_UDP_Fuc; in medial; initial 1e-06
- medial_UDP: symbol s1_medial_UDP; in medial; initial 1e-06
- medial_UDP_GlcNAc: symbol s1_medial_UDP_GlcNAc; in medial; initial 1e-06
- medial_;Notch_:8/;Notch_:9/;Notch_:12: symbol s1_medial_sO0; in medial; initial 0
- medial_;Notch_:8/Fa;Notch_:9/;Notch_:12: symbol s1_medial_sO3; in medial; initial 0
- medial_;Notch_:8/;Notch_:9/Fa;Notch_:12: symbol s1_medial_sO1; in medial; initial 0
- medial_;Notch_:8/Fa;Notch_:9/Fa;Notch_:12: symbol s1_medial_sO4; in medial; initial 0
- medial_;Notch_:8/;Notch_:9/GNb3Fa;Notch_:12: symbol s1_medial_sO2; in medial; initial 0
- medial_;Notch_:8/Fa;Notch_:9/GNb3Fa;Notch_:12: symbol s1_medial_sO5; in medial; initial 0
- medial_Fa;Notch_:8/;Notch_:9/;Notch_:12: symbol s1_medial_sO9; in medial; initial 0
- medial_Fa;Notch_:8/Fa;Notch_:9/;Notch_:12: symbol s1_medial_sO12; in medial; initial 0
- medial_Fa;Notch_:8/;Notch_:9/Fa;Notch_:12: symbol s1_medial_sO10; in medial; initial 0
- medial_Fa;Notch_:8/Fa;Notch_:9/Fa;Notch_:12: symbol s1_medial_sO13; in medial; initial 0
- medial_Fa;Notch_:8/;Notch_:9/GNb3Fa;Notch_:12: symbol s1_medial_sO11; in medial; initial 0
- medial_Fa;Notch_:8/Fa;Notch_:9/GNb3Fa;Notch_:12: symbol s1_medial_sO14; in medial; initial 0
- medial_GNb3Fa;Notch_:8/;Notch_:9/;Notch_:12: symbol s1_medial_sO18; in medial; initial 0
- medial_GNb3Fa;Notch_:8/Fa;Notch_:9/;Notch_:12: symbol s1_medial_sO21; in medial; initial 0
- medial_GNb3Fa;Notch_:8/;Notch_:9/Fa;Notch_:12: symbol s1_medial_sO19; in medial; initial 0
- medial_GNb3Fa;Notch_:8/Fa;Notch_:9/Fa;Notch_:12: symbol s1_medial_sO22; in medial; initial 0
- medial_GNb3Fa;Notch_:8/;Notch_:9/GNb3Fa;Notch_:12: symbol s1_medial_sO20; in medial; initial 0
- medial_GNb3Fa;Notch_:8/Fa;Notch_:9/GNb3Fa;Notch_:12: symbol s1_medial_sO23; in medial; initial 0
- medial_;Notch_:8/GNb3Fa;Notch_:9/;Notch_:12: symbol s1_medial_sO6; in medial; initial 0
- medial_;Notch_:8/GNb3Fa;Notch_:9/Fa;Notch_:12: symbol s1_medial_sO7; in medial; initial 0
- medial_;Notch_:8/GNb3Fa;Notch_:9/GNb3Fa;Notch_:12: symbol s1_medial_sO8; in medial; initial 0
- medial_Fa;Notch_:8/GNb3Fa;Notch_:9/;Notch_:12: symbol s1_medial_sO15; in medial; initial 0
- medial_Fa;Notch_:8/GNb3Fa;Notch_:9/Fa;Notch_:12: symbol s1_medial_sO16; in medial; initial 0
- medial_Fa;Notch_:8/GNb3Fa;Notch_:9/GNb3Fa;Notch_:12: symbol s1_medial_sO17; in medial; initial 0
- medial_GNb3Fa;Notch_:8/GNb3Fa;Notch_:9/;Notch_:12: symbol s1_medial_sO24; in medial; initial 0
- medial_GNb3Fa;Notch_:8/GNb3Fa;Notch_:9/Fa;Notch_:12: symbol s1_medial_sO25; in medial; initial 0
- trans_OFUT1: symbol s1_trans_OFUT1; in trans; initial 1e-06
- trans_Fringe: symbol s1_trans_Fringe; in trans; initial 1e-06
- trans_UDP_Fuc: symbol s1_trans_UDP_Fuc; in trans; initial 1e-06
- trans_UDP: symbol s1_trans_UDP; in trans; initial 1e-06
- trans_UDP_GlcNAc: symbol s1_trans_UDP_GlcNAc; in trans; initial 1e-06
- trans_;Notch_:8/;Notch_:9/;Notch_:12: symbol s1_trans_sO0; in trans; initial 0
- trans_;Notch_:8/Fa;Notch_:9/;Notch_:12: symbol s1_trans_sO3; in trans; initial 0
- trans_;Notch_:8/;Notch_:9/Fa;Notch_:12: symbol s1_trans_sO1; in trans; initial 0
- trans_;Notch_:8/Fa;Notch_:9/Fa;Notch_:12: symbol s1_trans_sO4; in trans; initial 0
- trans_;Notch_:8/;Notch_:9/GNb3Fa;Notch_:12: symbol s1_trans_sO2; in trans; initial 0
- trans_;Notch_:8/Fa;Notch_:9/GNb3Fa;Notch_:12: symbol s1_trans_sO5; in trans; initial 0
- trans_Fa;Notch_:8/;Notch_:9/;Notch_:12: symbol s1_trans_sO9; in trans; initial 0
- trans_Fa;Notch_:8/Fa;Notch_:9/;Notch_:12: symbol s1_trans_sO12; in trans; initial 0
- trans_Fa;Notch_:8/;Notch_:9/Fa;Notch_:12: symbol s1_trans_sO10; in trans; initial 0
- trans_Fa;Notch_:8/Fa;Notch_:9/Fa;Notch_:12: symbol s1_trans_sO13; in trans; initial 0
- trans_Fa;Notch_:8/;Notch_:9/GNb3Fa;Notch_:12: symbol s1_trans_sO11; in trans; initial 0
- trans_Fa;Notch_:8/Fa;Notch_:9/GNb3Fa;Notch_:12: symbol s1_trans_sO14; in trans; initial 0
- trans_GNb3Fa;Notch_:8/;Notch_:9/;Notch_:12: symbol s1_trans_sO18; in trans; initial 0
- trans_GNb3Fa;Notch_:8/Fa;Notch_:9/;Notch_:12: symbol s1_trans_sO21; in trans; initial 0
- trans_GNb3Fa;Notch_:8/;Notch_:9/Fa;Notch_:12: symbol s1_trans_sO19; in trans; initial 0
- trans_GNb3Fa;Notch_:8/Fa;Notch_:9/Fa;Notch_:12: symbol s1_trans_sO22; in trans; initial 0
- trans_GNb3Fa;Notch_:8/;Notch_:9/GNb3Fa;Notch_:12: symbol s1_trans_sO20; in trans; initial 0
- trans_GNb3Fa;Notch_:8/Fa;Notch_:9/GNb3Fa;Notch_:12: symbol s1_trans_sO23; in trans; initial 0
- trans_;Notch_:8/GNb3Fa;Notch_:9/;Notch_:12: symbol s1_trans_sO6; in trans; initial 0
- trans_;Notch_:8/GNb3Fa;Notch_:9/Fa;Notch_:12: symbol s1_trans_sO7; in trans; initial 0
- trans_;Notch_:8/GNb3Fa;Notch_:9/GNb3Fa;Notch_:12: symbol s1_trans_sO8; in trans; initial 0
- trans_Fa;Notch_:8/GNb3Fa;Notch_:9/;Notch_:12: symbol s1_trans_sO15; in trans; initial 0
- trans_Fa;Notch_:8/GNb3Fa;Notch_:9/Fa;Notch_:12: symbol s1_trans_sO16; in trans; initial 0
- trans_Fa;Notch_:8/GNb3Fa;Notch_:9/GNb3Fa;Notch_:12: symbol s1_trans_sO17; in trans; initial 0
- trans_GNb3Fa;Notch_:8/GNb3Fa;Notch_:9/;Notch_:12: symbol s1_trans_sO24; in trans; initial 0
- trans_GNb3Fa;Notch_:8/GNb3Fa;Notch_:9/Fa;Notch_:12: symbol s1_trans_sO25; in trans; initial 0
- TGN_OFUT1: symbol s1_TGN_OFUT1; in TGN; initial 1e-06
- TGN_Fringe: symbol s1_TGN_Fringe; in TGN; initial 1e-06
- TGN_UDP_Fuc: symbol s1_TGN_UDP_Fuc; in TGN; initial 1e-06
- TGN_UDP: symbol s1_TGN_UDP; in TGN; initial 1e-06
- TGN_UDP_GlcNAc: symbol s1_TGN_UDP_GlcNAc; in TGN; initial 1e-06
- TGN_;Notch_:8/;Notch_:9/;Notch_:12: symbol s1_TGN_sO0; in TGN; initial 0
- TGN_;Notch_:8/Fa;Notch_:9/;Notch_:12: symbol s1_TGN_sO3; in TGN; initial 0
- TGN_;Notch_:8/;Notch_:9/Fa;Notch_:12: symbol s1_TGN_sO1; in TGN; initial 0
- TGN_;Notch_:8/Fa;Notch_:9/Fa;Notch_:12: symbol s1_TGN_sO4; in TGN; initial 0
- TGN_;Notch_:8/;Notch_:9/GNb3Fa;Notch_:12: symbol s1_TGN_sO2; in TGN; initial 0
- TGN_;Notch_:8/Fa;Notch_:9/GNb3Fa;Notch_:12: symbol s1_TGN_sO5; in TGN; initial 0
- TGN_Fa;Notch_:8/;Notch_:9/;Notch_:12: symbol s1_TGN_sO9; in TGN; initial 0
- TGN_Fa;Notch_:8/Fa;Notch_:9/;Notch_:12: symbol s1_TGN_sO12; in TGN; initial 0
- TGN_Fa;Notch_:8/;Notch_:9/Fa;Notch_:12: symbol s1_TGN_sO10; in TGN; initial 0
- TGN_Fa;Notch_:8/Fa;Notch_:9/Fa;Notch_:12: symbol s1_TGN_sO13; in TGN; initial 0
- TGN_Fa;Notch_:8/;Notch_:9/GNb3Fa;Notch_:12: symbol s1_TGN_sO11; in TGN; initial 0
- TGN_Fa;Notch_:8/Fa;Notch_:9/GNb3Fa;Notch_:12: symbol s1_TGN_sO14; in TGN; initial 0
- TGN_GNb3Fa;Notch_:8/;Notch_:9/;Notch_:12: symbol s1_TGN_sO18; in TGN; initial 0
- TGN_GNb3Fa;Notch_:8/Fa;Notch_:9/;Notch_:12: symbol s1_TGN_sO21; in TGN; initial 0
- TGN_GNb3Fa;Notch_:8/;Notch_:9/Fa;Notch_:12: symbol s1_TGN_sO19; in TGN; initial 0
- TGN_GNb3Fa;Notch_:8/Fa;Notch_:9/Fa;Notch_:12: symbol s1_TGN_sO22; in TGN; initial 0
- TGN_GNb3Fa;Notch_:8/;Notch_:9/GNb3Fa;Notch_:12: symbol s1_TGN_sO20; in TGN; initial 0
- TGN_GNb3Fa;Notch_:8/Fa;Notch_:9/GNb3Fa;Notch_:12: symbol s1_TGN_sO23; in TGN; initial 0
- TGN_;Notch_:8/GNb3Fa;Notch_:9/;Notch_:12: symbol s1_TGN_sO6; in TGN; initial 0
- TGN_;Notch_:8/GNb3Fa;Notch_:9/Fa;Notch_:12: symbol s1_TGN_sO7; in TGN; initial 0
- TGN_;Notch_:8/GNb3Fa;Notch_:9/GNb3Fa;Notch_:12: symbol s1_TGN_sO8; in TGN; initial 0
- TGN_Fa;Notch_:8/GNb3Fa;Notch_:9/;Notch_:12: symbol s1_TGN_sO15; in TGN; initial 0
- TGN_Fa;Notch_:8/GNb3Fa;Notch_:9/Fa;Notch_:12: symbol s1_TGN_sO16; in TGN; initial 0
- TGN_Fa;Notch_:8/GNb3Fa;Notch_:9/GNb3Fa;Notch_:12: symbol s1_TGN_sO17; in TGN; initial 0
- TGN_GNb3Fa;Notch_:8/GNb3Fa;Notch_:9/;Notch_:12: symbol s1_TGN_sO24; in TGN; initial 0
- TGN_GNb3Fa;Notch_:8/GNb3Fa;Notch_:9/Fa;Notch_:12: symbol s1_TGN_sO25; in TGN; initial 0
- Sec_OFUT1: symbol s1_Sec_OFUT1; in Sec; initial 1e-06
- Sec_Fringe: symbol s1_Sec_Fringe; in Sec; initial 1e-06
- Sec_UDP_Fuc: symbol s1_Sec_UDP_Fuc; in Sec; initial 1e-06
- Sec_UDP: symbol s1_Sec_UDP; in Sec; initial 1e-06
- Sec_UDP_GlcNAc: symbol s1_Sec_UDP_GlcNAc; in Sec; initial 1e-06
- Sec_;Notch_:8/;Notch_:9/;Notch_:12: symbol s1_Sec_sO0; in Sec; initial 0
- Sec_;Notch_:8/Fa;Notch_:9/;Notch_:12: symbol s1_Sec_sO3; in Sec; initial 0
- Sec_;Notch_:8/;Notch_:9/Fa;Notch_:12: symbol s1_Sec_sO1; in Sec; initial 0
- Sec_;Notch_:8/Fa;Notch_:9/Fa;Notch_:12: symbol s1_Sec_sO4; in Sec; initial 0
- Sec_;Notch_:8/;Notch_:9/GNb3Fa;Notch_:12: symbol s1_Sec_sO2; in Sec; initial 0
- Sec_;Notch_:8/Fa;Notch_:9/GNb3Fa;Notch_:12: symbol s1_Sec_sO5; in Sec; initial 0
- Sec_Fa;Notch_:8/;Notch_:9/;Notch_:12: symbol s1_Sec_sO9; in Sec; initial 0
- Sec_Fa;Notch_:8/Fa;Notch_:9/;Notch_:12: symbol s1_Sec_sO12; in Sec; initial 0
- Sec_Fa;Notch_:8/;Notch_:9/Fa;Notch_:12: symbol s1_Sec_sO10; in Sec; initial 0
- Sec_Fa;Notch_:8/Fa;Notch_:9/Fa;Notch_:12: symbol s1_Sec_sO13; in Sec; initial 0
- Sec_Fa;Notch_:8/;Notch_:9/GNb3Fa;Notch_:12: symbol s1_Sec_sO11; in Sec; initial 0
- Sec_Fa;Notch_:8/Fa;Notch_:9/GNb3Fa;Notch_:12: symbol s1_Sec_sO14; in Sec; initial 0
- Sec_GNb3Fa;Notch_:8/;Notch_:9/;Notch_:12: symbol s1_Sec_sO18; in Sec; initial 0
- Sec_GNb3Fa;Notch_:8/Fa;Notch_:9/;Notch_:12: symbol s1_Sec_sO21; in Sec; initial 0
- Sec_GNb3Fa;Notch_:8/;Notch_:9/Fa;Notch_:12: symbol s1_Sec_sO19; in Sec; initial 0
- Sec_GNb3Fa;Notch_:8/Fa;Notch_:9/Fa;Notch_:12: symbol s1_Sec_sO22; in Sec; initial 0
- Sec_GNb3Fa;Notch_:8/;Notch_:9/GNb3Fa;Notch_:12: symbol s1_Sec_sO20; in Sec; initial 0
- Sec_GNb3Fa;Notch_:8/Fa;Notch_:9/GNb3Fa;Notch_:12: symbol s1_Sec_sO23; in Sec; initial 0
- Sec_;Notch_:8/GNb3Fa;Notch_:9/;Notch_:12: symbol s1_Sec_sO6; in Sec; initial 0
- Sec_;Notch_:8/GNb3Fa;Notch_:9/Fa;Notch_:12: symbol s1_Sec_sO7; in Sec; initial 0
- Sec_;Notch_:8/GNb3Fa;Notch_:9/GNb3Fa;Notch_:12: symbol s1_Sec_sO8; in Sec; initial 0
- Sec_Fa;Notch_:8/GNb3Fa;Notch_:9/;Notch_:12: symbol s1_Sec_sO15; in Sec; initial 0
- Sec_Fa;Notch_:8/GNb3Fa;Notch_:9/Fa;Notch_:12: symbol s1_Sec_sO16; in Sec; initial 0
- Sec_Fa;Notch_:8/GNb3Fa;Notch_:9/GNb3Fa;Notch_:12: symbol s1_Sec_sO17; in Sec; initial 0
- Sec_GNb3Fa;Notch_:8/GNb3Fa;Notch_:9/;Notch_:12: symbol s1_Sec_sO24; in Sec; initial 0
- Sec_GNb3Fa;Notch_:8/GNb3Fa;Notch_:9/Fa;Notch_:12: symbol s1_Sec_sO25; in Sec; initial 0

Reactions
1. r30 (transcriptional inhibition): Complex_br_(Su(H)/CoR) => E(spl)-Cgenes
   rate = kass_r30 * s32
2. r31 (transcriptional activation): Complex_br_(Mastermind/Su(H)/_br_CoA/NI_sub_c_sub_s) (active) => E(spl)-Cgenes
   rate = kass_r31 * s35 - kdiss_r31 * s75
3. r8 (truncation): NI_sub_c_sub_t <=> N_sub_tm + NI_sub_c_sub_s__
   catalyst: gamasecretase
   rate = s82 * (kcatp_r8 * s15 / kM_r8_s15 - kcatn_r8 * s19 / kM_r8_s19 * s63 / kM_r8_s63) / (s15 / kM_r8_s15 + (1 + s19 / kM_r8_s19) * (1 + s63 / kM_r8_s63))
   reversible simple convenience kinetics
4. r9: Delta <=> a7_degraded
   catalyst: Neuralized
   rate = s23 * (kcatp_r9 / kM_r9_s7 * s7 - kcatn_r9 / kM_r9_s22 * s22) / (1 + s7 / kM_r9_s7 + s22 / kM_r9_s22)
   kinetics of non-modulated unireactant enzymes
5. r10 (transport): NI_sub_c_sub_s__ <=> NI_sub_c_sub_s
   inhibitor: Numb
   rate = kI_r10_s25 / (kI_r10_s25 + s25) * (kass_r10 * s63 - kdiss_r10 * s24)
   mass action rate law for first order forward, first order reverse, reversible reactions, continuous scheme
6. r11 (dissociation): Complex_br_(Su(H)/CoR) <=> Su(H) + CoR
   catalyst: NI_sub_c_sub_s
   rate = s24 * (kcatp_r11 * s32 / kM_r11_s32 - kcatn_r11 * s26 / kM_r11_s26 * s28 / kM_r11_s28) / (s32 / kM_r11_s32 + (1 + s26 / kM_r11_s26) * (1 + s28 / kM_r11_s28))
   reversible simple convenience kinetics
7. r13 (heterodimer association): NI_sub_c_sub_s + Su(H) + Mastermind + CoA <=> Complex_br_(Mastermind/Su(H)/_br_CoA/NI_sub_c_sub_s) (active)
   rate = kass_r13 * s24 * s26 * s27 * s29 - kdiss_r13 * s35
   mass action rate law for , reversible reactions, continuous scheme
8. r16: NI_sub_c_sub_s + Ub <=> NI_sub_c_sub_s_ (ubiquitinated)
   catalyst: Sel10
   rate = (kcatp_r16 / (ki_r16_s39 * kM_r16_s39) * s38 * s24 * s39 - kcatn_r16 / kM_r16_s39 * s38 * s37) / (1 + s24 / ki_r16_s39 + s39 / ki_r16_s39 + s24 * s39 / (ki_r16_s39 * kM_r16_s39) + s37 / kM_r16_s39)
   reversible rapid-equilibrium random order ternary-complex mechanism with one product
9. r17: NI_sub_c_sub_s_ (ubiquitinated) <=> a46_degraded
   rate = kass_r17 * s37 - kdiss_r17 * s40
   mass action rate law for first order forward, first order reverse, reversible reactions, continuous scheme
10. r21 (heterodimer association): Notch (unknown) + Serrate <=> Complex_br_(Serrate/Notch) (active)
   inhibitor: Fringe
   rate = kI_r21_s2 / (kI_r21_s2 + s2) * (kass_r21 * s41 * s48 - kdiss_r21 * s53)
   mass action rate law for second order forward, first order reverse, reversible reactions, two reactants, continuous scheme
11. r25 (truncation): Complex_br_(Serrate/Notch) (active) <=> Complex_br_(Serrate/N_sub_ext) + NI_sub_c_sub_t
   catalyst: TACE
   rate = s21 * (kcatp_r25 * s53 / kM_r25_s53 - kcatn_r25 * s60 / kM_r25_s60 * s15 / kM_r25_s15) / (s53 / kM_r25_s53 + (1 + s60 / kM_r25_s60) * (1 + s15 / kM_r25_s15))
   reversible simple convenience kinetics
12. r26: Numb <=> a25_degraded
   catalyst: LNXp80
   rate = s65 * (kcatp_r26 / kM_r26_s25 * s25 - kcatn_r26 / kM_r26_s64 * s64) / (1 + s25 / kM_r26_s25 + s64 / kM_r26_s64)
   kinetics of non-modulated unireactant enzymes
13. r28 (heterodimer association): Delta + Notch (unknown) <=> Complex_br_(Notch/Delta) (active)
   catalyst: Fringe
   rate = (kcatp_r28 / (ki_r28_s41 * kM_r28_s41) * s2 * s7 * s41 - kcatn_r28 / kM_r28_s41 * s2 * s67) / (1 + s7 / ki_r28_s41 + s41 / ki_r28_s41 + s7 * s41 / (ki_r28_s41 * kM_r28_s41) + s67 / kM_r28_s41)
   reversible rapid-equilibrium random order ternary-complex mechanism with one product
14. r29 (truncation): Complex_br_(Notch/Delta) (active) <=> Complex_br_(Delta/N_sub_ext) + NI_sub_c_sub_t
   catalyst: TACE
   rate = s21 * (kcatp_r29 * s67 / kM_r29_s67 - kcatn_r29 * s18 / kM_r29_s18 * s15 / kM_r29_s15) / (s67 / kM_r29_s67 + (1 + s18 / kM_r29_s18) * (1 + s15 / kM_r29_s15))
   reversible simple convenience kinetics
15. re16 (heterodimer association): s76 + s77 <=> gamasecretase
   inhibitor: dapt
   rate = kI_re16_s81 / (kI_re16_s81 + s81) * (kass_re16 * s76 * s77 - kdiss_re16 * s82)
   mass action rate law for second order forward, first order reverse, reversible reactions, two reactants, continuous scheme
16. cis_reOR0_0: cis_;Notch_:8/;Notch_:9/;Notch_:12 => cis_;Notch_:8/Fa;Notch_:9/;Notch_:12
   modifier: cis_OFUT1 (raises the rate)
   rate = OFUT1_kf_OR0_0 * s1_cis_OFUT1 * s1_cis_sO0 / ((1 + s1_cis_sO0 / OFUT1_Km_OR0_0) * OFUT1_Km_OR0_0)
17. cis_reOR0_1: cis_;Notch_:8/;Notch_:9/Fa;Notch_:12 => cis_;Notch_:8/Fa;Notch_:9/Fa;Notch_:12
   modifier: cis_OFUT1 (raises the rate)
   rate = OFUT1_kf_OR0_1 * s1_cis_OFUT1 * s1_cis_sO1 / ((1 + s1_cis_sO0 / OFUT1_Km_OR0_1) * OFUT1_Km_OR0_1)
18. cis_reOR0_2: cis_;Notch_:8/;Notch_:9/GNb3Fa;Notch_:12 => cis_;Notch_:8/Fa;Notch_:9/GNb3Fa;Notch_:12
   modifier: cis_OFUT1 (raises the rate)
   rate = OFUT1_kf_OR0_2 * s1_cis_OFUT1 * s1_cis_sO2 / ((1 + s1_cis_sO0 / OFUT1_Km_OR0_2) * OFUT1_Km_OR0_2)
19. cis_reOR0_3: cis_Fa;Notch_:8/;Notch_:9/;Notch_:12 => cis_Fa;Notch_:8/Fa;Notch_:9/;Notch_:12
   modifier: cis_OFUT1 (raises the rate)
   rate = OFUT1_kf_OR0_3 * s1_cis_OFUT1 * s1_cis_sO9 / ((1 + s1_cis_sO0 / OFUT1_Km_OR0_3) * OFUT1_Km_OR0_3)
20. cis_reOR0_4: cis_Fa;Notch_:8/;Notch_:9/Fa;Notch_:12 => cis_Fa;Notch_:8/Fa;Notch_:9/Fa;Notch_:12
   modifier: cis_OFUT1 (raises the rate)
   rate = OFUT1_kf_OR0_4 * s1_cis_OFUT1 * s1_cis_sO10 / ((1 + s1_cis_sO0 / OFUT1_Km_OR0_4) * OFUT1_Km_OR0_4)
21. cis_reOR0_5: cis_Fa;Notch_:8/;Notch_:9/GNb3Fa;Notch_:12 => cis_Fa;Notch_:8/Fa;Notch_:9/GNb3Fa;Notch_:12
   modifier: cis_OFUT1 (raises the rate)
   rate = OFUT1_kf_OR0_5 * s1_cis_OFUT1 * s1_cis_sO11 / ((1 + s1_cis_sO0 / OFUT1_Km_OR0_5) * OFUT1_Km_OR0_5)
22. cis_reOR0_6: cis_GNb3Fa;Notch_:8/;Notch_:9/;Notch_:12 => cis_GNb3Fa;Notch_:8/Fa;Notch_:9/;Notch_:12
   modifier: cis_OFUT1 (raises the rate)
   rate = OFUT1_kf_OR0_6 * s1_cis_OFUT1 * s1_cis_sO18 / ((1 + s1_cis_sO0 / OFUT1_Km_OR0_6) * OFUT1_Km_OR0_6)
23. cis_reOR0_7: cis_GNb3Fa;Notch_:8/;Notch_:9/Fa;Notch_:12 => cis_GNb3Fa;Notch_:8/Fa;Notch_:9/Fa;Notch_:12
   modifier: cis_OFUT1 (raises the rate)
   rate = OFUT1_kf_OR0_7 * s1_cis_OFUT1 * s1_cis_sO19 / ((1 + s1_cis_sO0 / OFUT1_Km_OR0_7) * OFUT1_Km_OR0_7)
24. cis_reOR0_8: cis_GNb3Fa;Notch_:8/;Notch_:9/GNb3Fa;Notch_:12 => cis_GNb3Fa;Notch_:8/Fa;Notch_:9/GNb3Fa;Notch_:12
   modifier: cis_OFUT1 (raises the rate)
   rate = OFUT1_kf_OR0_8 * s1_cis_OFUT1 * s1_cis_sO20 / ((1 + s1_cis_sO0 / OFUT1_Km_OR0_8) * OFUT1_Km_OR0_8)
25. cis_reOR1_0: cis_;Notch_:8/Fa;Notch_:9/;Notch_:12 => cis_;Notch_:8/GNb3Fa;Notch_:9/;Notch_:12
   modifier: cis_Fringe (raises the rate)
   rate = Fringe_kf_OR1_0 * s1_cis_Fringe * s1_cis_sO3 / ((1 + s1_cis_sO3 / Fringe_Km_OR1_0) * Fringe_Km_OR1_0)
26. cis_reOR1_1: cis_;Notch_:8/Fa;Notch_:9/Fa;Notch_:12 => cis_;Notch_:8/GNb3Fa;Notch_:9/Fa;Notch_:12
   modifier: cis_Fringe (raises the rate)
   rate = Fringe_kf_OR1_1 * s1_cis_Fringe * s1_cis_sO4 / ((1 + s1_cis_sO3 / Fringe_Km_OR1_1) * Fringe_Km_OR1_1)
27. cis_reOR1_2: cis_;Notch_:8/Fa;Notch_:9/GNb3Fa;Notch_:12 => cis_;Notch_:8/GNb3Fa;Notch_:9/GNb3Fa;Notch_:12
   modifier: cis_Fringe (raises the rate)
   rate = Fringe_kf_OR1_2 * s1_cis_Fringe * s1_cis_sO5 / ((1 + s1_cis_sO3 / Fringe_Km_OR1_2) * Fringe_Km_OR1_2)
28. cis_reOR1_3: cis_Fa;Notch_:8/Fa;Notch_:9/;Notch_:12 => cis_Fa;Notch_:8/GNb3Fa;Notch_:9/;Notch_:12
   modifier: cis_Fringe (raises the rate)
   rate = Fringe_kf_OR1_3 * s1_cis_Fringe * s1_cis_sO12 / ((1 + s1_cis_sO3 / Fringe_Km_OR1_3) * Fringe_Km_OR1_3)
29. cis_reOR1_4: cis_Fa;Notch_:8/Fa;Notch_:9/Fa;Notch_:12 => cis_Fa;Notch_:8/GNb3Fa;Notch_:9/Fa;Notch_:12
   modifier: cis_Fringe (raises the rate)
   rate = Fringe_kf_OR1_4 * s1_cis_Fringe * s1_cis_sO13 / ((1 + s1_cis_sO3 / Fringe_Km_OR1_4) * Fringe_Km_OR1_4)
30. cis_reOR1_5: cis_Fa;Notch_:8/Fa;Notch_:9/GNb3Fa;Notch_:12 => cis_Fa;Notch_:8/GNb3Fa;Notch_:9/GNb3Fa;Notch_:12
   modifier: cis_Fringe (raises the rate)
   rate = Fringe_kf_OR1_5 * s1_cis_Fringe * s1_cis_sO14 / ((1 + s1_cis_sO3 / Fringe_Km_OR1_5) * Fringe_Km_OR1_5)